allantoate amidohydrolase (AAH, UniProt O49434)

Organism: Arabidopsis thaliana
Cofactors: Manganese
EC: 3.5.3.9
Copies in the complex: 2

Reactions catalysed:
Allantoic acid + 2 Hydrogen Ion + Water => S-ureidoglycine + Ammonium + Carbon dioxide

Function:
Allantoate amidohydrolase is an enzyme localized to the endoplasmic reticulum that catalyzes a reaction in the urate degradation to ureidoglycolate pathway whereby allantoate is converted into S-ureidoglycine. This enzyme is a homodimer and requires manganese ion as a cofactor.